MNXR193883: reaction in the MetaNetX namespace

Reaction: monomethylarsino-diglutathione + an [arsenite methyltransferase] = a methylarsenite-[arsenite methyltransferase] + 2 glutathione
Mass and charge balanced.

The same reaction in each source database:
- MetaCyc RXN-22401: monomethylarsino-diglutathione + an [arsenite methyltransferase] => a methylarsenite-[arsenite methyltransferase] + 2 glutathione
